Automatic matches of the figure's words to Homo sapiens gene names (unchecked): PTPRK, HJURP, AURKAIP1, CENPA, BUB1, AURKA, AURKB, PTTG1, FOXM1, CDCA8, TPX2, HMMR, NDFIP2, CDC25C, LGALS8

Caption: Pathway analysis links the differentially expressed gene signatures of the MED29 transduced Hs 700T and MIAPaCa-2 cells to a cellular network involved in cell cycle, cancer, and genetic disorder. This network is characterized by involvement of several cyclins and other cell cycle related proteins, most of which are downregulated through MED29 expression. Green color indicates downregulation and red color upregulation. Lines and arrows indicate connection and dashed lines a weaker connection.
Paper: MED29, a component of the Mediator complex, possesses both oncogenic and tumor suppressive characteristics in pancreatic cancer. Riina Kuuselo, et al. Int J Cancer. ;129(11):2553-2565. PMC3118263, Figure 4
Pathway figure: Pathway analysis links the differentially expressed gene signatures of the MED29 transduced Hs 700T and MIAPaCa-2 cells to a cellular network involved in cell cycle, cancer, and genetic disorder
